Organism: Oceanospirillales/Alteromonadales
Source: RegPrecise 3
Regulator type: Transcription factor
Regulation mode: repressor
Genomes: Reinekea sp. MED297 (3 genes); Marinomonas sp. MWYL1 (3 genes)
Most common sites: TGTTATAGCATACTAGTACA, TGTACTAGTACATGAATACA

Regulated gene orthologs, most conserved first:
- trpR (Trp operon repressor): 2 of 2 genomes (MED297_18498, Mmwyl1_0659)
- trpE (Anthranilate synthase, aminase component (EC 4.1.3.27)): 2 of 2 genomes (MED297_18503, Mmwyl1_0660)
- trpG (Anthranilate synthase, amidotransferase component (EC 4.1.3.27)): 2 of 2 genomes (MED297_18508, Mmwyl1_0661)

Regulog: TrpR - Oceanospirillales/Alteromonadales
Biological process: Tryptophan biosynthesis
Effector: Tryptophan
Regulator family: TrpR
